Pou3f3 (MGI:MGI:102564)
GO-CAM causal activity model. Organism: Mus musculus.

Annotated activities:
- Pou3f3 has DNA binding [PMID 15465489]
- Pou3f3 has DNA-binding transcription factor activity, RNA polymerase II-specific [PMID 9632656]
- Pou3f3 acts causally upstream of or within kidney development [PMID 17264314]
- Pou3f3 acts causally upstream of or within negative regulation of transcription by RNA polymerase II [PMID 9632656]
- Pou3f3 acts causally upstream of or within urea transmembrane transport [PMID 17264314]
- Pou3f3 acts causally upstream of or within positive regulation of transcription by RNA polymerase II (input Dll1) [PMID 17141158]
- Pou3f3 acts causally upstream of or within cerebral cortex radially oriented cell migration (occurs in cerebral cortex) [PMID 12130536]
- Pou3f3 acts causally upstream of or within chemical homeostasis [PMID 17264314]
- Pou3f3 acts causally upstream of or within forebrain ventricular zone progenitor cell division (occurs in cerebral cortex ventricular layer) [PMID 12130536]
- Pou3f3 acts causally upstream of or within kidney development (results in development of cortical renal tubule) [PMID 12925600]
- Pou3f3 acts causally upstream of or within positive regulation of DNA-templated transcription [PMID 9632656]
Other statements:
- Pou3f3 (located in nucleus (part of epiblast cell)) [PMID 8663425]
- Pou3f3 (located in nucleus) [PMID 9632656]